# Methionine import ATP-binding protein MetN (gene METN, UniProt Q1JDG6, HMDBP13331)

Organism: Streptococcus pyogenes MGAS2096
EC: 7.4.2.11
Specific function: Part of the ABC transporter complex MetNIQ involved in methionine import. Responsible for energy coupling to the transport system.
Domains: ABC_tran (PF00005), NIL (PF09383)

## Pathways
ABC transporters (map02010)

## Gene Ontology
Cellular component: plasma membrane
Molecular function: ATP binding; ABC-type D-methionine transporter activity

## References
PMID 16636287